Organism: Homo sapiens
Source: OmniPath curated transcription factor targets

Targets, with the resources that list them (1):
- DSG4 (desmoglein 4): CollecTRI, DoRothEA, GEREDB, SIGNOR, TRRUST; PMID 19683850

Transcription factor: FOXN1 (forkhead box N1)
